(R)-16 [PMID: 32267688]
Type: synthetic organic

Targets:
- Peroxisome proliferator-activated receptor-α [PPARA] (agonist; pEC50 6.4; human; PMID 32267688)
- Peroxisome proliferator-activated receptor-β/δ [PPARD] (agonist; pEC50 6.1; human; PMID 32267688)
- Peroxisome proliferator-activated receptor-γ [PPARG] (agonist, selective; pEC50 8.8; human; PMID 32267688)